Pathway figure: Potential signaling pathway by which CD90 regulates biological behavior and energy metabolism in gastric cancer cells
Paper: CD90 affects the biological behavior and energy metabolism level of gastric cancer cells by targeting the PI3K/AKT/HIF-1α signaling pathway. Lu Gao, et al. Oncol Lett. 2021 Mar;21(3):191. PMC7816286, Figure 6
Text mining of the figure suggests these Homo sapiens genes: PTEN, PDK1, SIRT2, SIRT6, SIRT1, SIRT3, MDM2

Caption: Diagram of the potential signaling pathway by which CD90 regulates biological behavior and energy metabolism in gastric cancer cells. PDK, pyruvate dehydrogenase kinase; SIRT, Sirtuin; HIF, hypoxia-inducible factor; ROS, reactive oxygen species; LDH, lactate dehydrogenase.
